Curated chemical-gene interactions, Comparative Toxicogenomics Database (part 1 of 2)
Organism: Homo sapiens

The compound results in decreased expression of protein:
- AKT1, HIF1A, RPS6KB1 (PMID 15947208)
- NANOG, PROM1, SOX2 (PMID 27468969)
- SLC2A1, SLC2A3 (PMID 37437745)
- BCL2 (PMID 15486995)
- CCNB1 (PMID 19397994)
- CDC25C (PMID 26961604)
- CDK1 (PMID 26872304)
- ESR1 (PMID 16541309)
- IL4 (PMID 16343431)
- MMP1 (PMID 21112745)
- POU5F1 (PMID 22906706)
- VEGFA (PMID 35513012)

The compound results in increased expression of mRNA:
- CCN5, CXCL12 (PMID 23384675)
- CDKN1A, TP53I3 (PMID 19397994)
- EPO, HIF1A (PMID 37348668)
- GREB1, MYBL1 (PMID 33405908)
- CDKN2C (PMID 18331776)
- CYP1A1 (PMID 11454723)
- CYP1B1 (PMID 31621310)
- GCLC (PMID 11864778)
- SOCS3 (PMID 23782265)
- TNFRSF10B (PMID 29247770)
- UGT1A1 (PMID 15090468)
- UTRN (PMID 22028826)

The compound results in increased expression of protein:
- TP53I3, TP63, TP73 (PMID 19397994)
- ATG7, TNFRSF10B (PMID 29247770)
- FN1, LAMB2 (PMID 26408079)
- B3GALT5 (PMID 22906706)
- CDKN1A (PMID 11790449)
- GYPA (PMID 25058688)
- HIF1A (PMID 37348668)
- RELA (PMID 15090468)
- TP53 (PMID 16023288)

The compound results in decreased activity of protein:
- CYP1A1, CYP1B1 (PMID 16271822)
- CYP2C9, CYP2E1 (PMID 29753067)
- ABCC1 (PMID 15670588)
- CYP19A1 (PMID 10403137)
- CYP1A2 (PMID 20806393)
- CYP3A4 (PMID 21053930)
- DHRS11 (PMID 30926317)
- HIF1A (PMID 19958256)

The compound results in decreased expression of mRNA:
- FBP1, PSCA (PMID 18331776)
- SLC2A1, SLC2A3 (PMID 37437745)
- CAT (PMID 21756884)
- CCNB1 (PMID 19397994)
- CYP11B1 (PMID 22172629)
- CYP19A1 (PMID 16965912)
- MMP1 (PMID 21112745)
- VEGFA (PMID 15947208)

The compound results in increased cleavage of protein:
- BIRC3, CASP3, CASP7, CASP8, CASP9 (PMID 15486995)
- PARP1 (PMID 24148603)

The compound results in increased activity of protein:
- ESR1, ESR2 (PMID 16118406)
- CASP3 (PMID 17132221)
- CASP7 (PMID 19647729)
- CFTR (PMID 15277574)
- NR1I2 (PMID 25455453)

The compound binds to protein:
- ESR1, PGR (PMID 14579009)
- ESR2 (PMID 12224631)
- SHBG (PMID 25349334)

The compound results in decreased phosphorylation of protein:
- MAPK1, MAPK3, MET, STAT3 (PMID 27468969)

The compound affects the localization of protein:
- NFKB1, RELA (PMID 24148603)
- CYCS (PMID 15486995)

The compound affects the localization of protein mutant form:
- CFTR (PMID 15191910)

The compound results in increased activity of protein mutant form:
- CFTR (PMID 15191910)

The compound results in increased expression of protein modified form:
- MAP1LC3B (PMID 29247770)

The compound affects the degradation of protein:
- NFKBIA (PMID 24148603)

The compound affects the activity of protein:
- TP53 (PMID 35435491)

Interactions in context:
- the compound inhibits the reaction [ABCC1 protein results in increased uptake of Leukotriene C4] (PMID 11306701)
- the compound promotes the reaction [ABCC1 protein results in increased uptake of Glutathione] (PMID 12485947)
- [Glutathione co-treated with the compound] affects the reaction [ABCC1 protein results in increased uptake of estradiol-17 beta-glucuronide] (PMID 11306701)
- Glutathione promotes the reaction [the compound inhibits the reaction [ABCC1 protein results in increased uptake of Leukotriene C4]] (PMID 11306701)
- the compound binds to and results in decreased activity of AHR protein (PMID 29584932)
- the compound inhibits the reaction [Tetrachlorodibenzodioxin results in increased phosphorylation of AHR protein] (PMID 20450880)
- [the compound co-treated with Fluorouracil] results in decreased expression of AKT1 protein (PMID 19885610)
- [Polylactic Acid-Polyglycolic Acid Copolymer co-treated with the compound] results in increased expression of APAF1 protein (PMID 24070738)
- the compound inhibits the reaction [[6-fluorotestosterone co-treated with Norgestrel] binds to and results in increased activity of AR protein] (PMID 33049310)
- the compound inhibits the reaction [Tetrachlorodibenzodioxin results in increased phosphorylation of ARNT protein] (PMID 20450880)
- Acetylcysteine inhibits the reaction [the compound results in increased expression of ATG7 protein] (PMID 29247770)
- Glutathione inhibits the reaction [the compound results in increased expression of ATG7 protein] (PMID 29247770)
- [Polylactic Acid-Polyglycolic Acid Copolymer co-treated with the compound] results in increased expression of BAX mRNA (PMID 24070738)
- [Polylactic Acid-Polyglycolic Acid Copolymer co-treated with the compound] results in increased expression of BAX protein (PMID 24070738)
- BCL2 protein results in decreased susceptibility to the compound (PMID 15486995)
- [Polylactic Acid-Polyglycolic Acid Copolymer co-treated with the compound] results in decreased expression of BCL2 mRNA (PMID 24070738)
- [Polylactic Acid-Polyglycolic Acid Copolymer co-treated with the compound] results in decreased expression of BCL2 protein (PMID 24070738)
- [TNFSF10 protein results in increased susceptibility to the compound] which results in decreased expression of BCL2 protein (PMID 29247770)
- [TNFSF10 protein results in increased susceptibility to the compound] which results in decreased expression of BIRC2 protein (PMID 29247770)
- [TNFSF10 protein results in increased susceptibility to the compound] which results in decreased expression of BIRC3 protein (PMID 29247770)
- the compound inhibits the reaction [Uric Acid results in increased expression of and results in increased cleavage of and results in increased secretion of CASP1 protein modified form] (PMID 29960001)
- the compound promotes the reaction [Fluorouracil results in increased activity of CASP3 protein] (PMID 19885610)
- [Polylactic Acid-Polyglycolic Acid Copolymer co-treated with the compound] results in increased expression of CASP3 mRNA (PMID 24070738)
- [Polylactic Acid-Polyglycolic Acid Copolymer co-treated with the compound] results in increased expression of CASP3 protein (PMID 24070738)
- [TNFSF10 protein results in increased susceptibility to the compound] which results in increased cleavage of CASP3 protein (PMID 29247770)
- [TNFSF10 protein results in increased susceptibility to the compound] which results in increased cleavage of CASP8 protein (PMID 29247770)
- [Polylactic Acid-Polyglycolic Acid Copolymer co-treated with the compound] results in increased expression of CASP9 mRNA (PMID 24070738)
- [Polylactic Acid-Polyglycolic Acid Copolymer co-treated with the compound] results in increased expression of CASP9 protein (PMID 24070738)
- [TNFSF10 protein results in increased susceptibility to the compound] which results in increased cleavage of CASP9 protein (PMID 29247770)
- CAT protein results in decreased susceptibility to the compound (PMID 21756884)
- the compound inhibits the reaction [IL1B protein results in increased secretion of CCL2 protein] (PMID 24134915)
- the compound inhibits the reaction [Bleomycin results in increased expression of CCL8 mRNA] (PMID 32554301)
- ESR1 protein inhibits the reaction [the compound results in increased expression of CCN5 mRNA] (PMID 23384675)
- the compound inhibits the reaction [[Calcimycin co-treated with Tetradecanoylphorbol Acetate] results in increased expression of CD40 protein] (PMID 16601352)
- the compound results in increased phosphorylation of and results in decreased activity of CDK1 protein (PMID 11322924)
- the compound promotes the reaction [CDKN1A protein binds to PCNA protein] (PMID 26872304)
- TP53 protein affects the reaction [the compound results in increased expression of CDKN1A protein] (PMID 11790449)
- the compound inhibits the reaction [Bleomycin results in increased expression of CSF2 mRNA] (PMID 32554301)
- the compound inhibits the reaction [Bleomycin results in increased expression of CXCL1 mRNA] (PMID 32554301)
- ESR1 protein inhibits the reaction [the compound results in increased expression of CXCL12 mRNA] (PMID 23384675)
- the compound inhibits the reaction [Bleomycin results in increased expression of CXCL8 mRNA] (PMID 32554301)
- [Polylactic Acid-Polyglycolic Acid Copolymer co-treated with the compound] affects the localization of CYCS protein (PMID 24070738)
- the compound inhibits the reaction [Colforsin results in increased expression of CYP17A1 mRNA] (PMID 23370353)
- the compound binds to and results in decreased activity of CYP1A1 protein (PMID 11454723)
- the compound inhibits the reaction [CYP1A1 results in increased activity of Benzo(a)pyrene] (PMID 11752233)
- the compound inhibits the reaction [Tetrachlorodibenzodioxin results in increased expression of CYP1A1 mRNA] (PMID 11454723, 17012224, 17090139)
- the compound binds to and results in decreased activity of CYP1B1 protein (PMID 21053930)
- CYP1B1 protein results in increased chemical synthesis of the compound (PMID 19666078)
- [CYP1B1 protein results in increased metabolism of genkwanin] which results in increased chemical synthesis of the compound (PMID 19666078)
- the compound inhibits the reaction [Colforsin results in increased expression of CYP21A2 mRNA] (PMID 23370353)
- the compound inhibits the reaction [CYP2C9 protein results in increased hydroxylation of Flurbiprofen] (PMID 21053930)
- the compound inhibits the reaction [[CYP3A4 protein results in increased oxidation of Midazolam] which results in increased chemical synthesis of 4-hydroxymidazolam] (PMID 21053930)
- the compound promotes the reaction [[CYP3A4 protein results in increased oxidation of Midazolam] which results in increased chemical synthesis of 1-hydroxymethylmidazolam] (PMID 21053930)
- the compound inhibits the reaction [Oxygen deficiency promotes the reaction [HIF1A protein binds to EP300 protein]] (PMID 20153296)
- [the compound co-treated with Fluorouracil] results in decreased expression of ERBB2 protein (PMID 19885610)
- the compound binds to and results in increased activity of ESR1 protein (PMID 16541309, 29162470, 33049310)
- the compound inhibits the reaction [Estradiol binds to ESR1 protein] (PMID 14579009)
- the compound binds to and results in increased activity of ESR2 protein (PMID 33049310, 9751507)
- the compound inhibits the reaction [Estradiol binds to ESR2 protein] (PMID 9751507)
- the compound inhibits the reaction [F2 protein results in increased localization of Calcium] (PMID 19814731)
- the compound inhibits the reaction [Sodium Chloride results in increased expression of FGF2 mRNA] (PMID 26800359)
- the compound inhibits the reaction [Tetradecanoylphorbol Acetate results in increased expression of and results in increased activity of FOS protein] (PMID 22634262)
- the compound inhibits the reaction [TNF protein results in increased activity of [FOS protein binds to JUN protein]] (PMID 15322261)
- the compound inhibits the reaction [TNF protein results in increased expression of FOS mRNA] (PMID 15322261)
- Fulvestrant inhibits the reaction [the compound results in increased expression of GREB1 mRNA] (PMID 33405908)
- the compound inhibits the reaction [Sodium Chloride results in increased expression of HBEGF mRNA] (PMID 26800359)
- the compound inhibits the reaction [p-Methoxy-N-methylphenethylamine results in increased secretion of HEXA protein] (PMID 36350155)
- [the compound co-treated with Oxygen deficiency] affects the expression of HIF1A mRNA (PMID 35513012)
- [the compound co-treated with Oxygen deficiency] affects the expression of HIF1A protein (PMID 35513012)
- the compound inhibits the reaction [Oxygen deficiency results in increased activity of HIF1A protein] (PMID 19958256)
- the compound results in decreased degradation of and results in increased expression of HIF1A protein modified form (PMID 37348668)
- benzyloxycarbonylleucyl-leucyl-leucine aldehyde affects the reaction [[the compound co-treated with Oxygen deficiency] affects the expression of HIF1A protein] (PMID 35513012)
- Cycloheximide affects the reaction [[the compound co-treated with Oxygen deficiency] affects the expression of HIF1A protein] (PMID 35513012)
- the compound analog inhibits the reaction [Acrolein promotes the reaction [Lipopolysaccharides results in increased expression of HMGB1 protein]] (PMID 36055550)
- the compound inhibits the reaction [Acrolein promotes the reaction [Lipopolysaccharides results in increased expression of HMGB1 protein]] (PMID 36055550)
- the compound inhibits the reaction [Colforsin results in increased expression of HSD3B2 mRNA] (PMID 23370353)
- the compound inhibits the reaction [TNF protein results in increased expression of ICAM1 mRNA] (PMID 15113938, 15322261)
- the compound inhibits the reaction [TNF protein results in increased expression of ICAM1 protein] (PMID 15113938, 15322261, 16987811)
- the compound inhibits the reaction [Lipopolysaccharides results in increased phosphorylation of IKBKB protein] (PMID 36350155)
- the compound inhibits the reaction [TNF protein results in increased expression of IKBKB protein] (PMID 24148603)
- the compound inhibits the reaction [TNF protein results in increased phosphorylation of and results in increased activity of IKBKB protein] (PMID 24148603)
- the compound results in decreased expression of and results in decreased activity of IKBKB protein (PMID 24148603)
- the compound results in decreased phosphorylation of and results in decreased activity of IKBKB protein (PMID 24148603)
- TLR4 protein inhibits the reaction [the compound inhibits the reaction [Lipopolysaccharides results in increased phosphorylation of IKBKB protein]] (PMID 36350155)
- the compound inhibits the reaction [nickel chloride results in increased expression of IL10 protein] (PMID 30016632)
- the compound inhibits the reaction [Diethylhexyl Phthalate inhibits the reaction [lipopolysaccharide, Escherichia coli O111 B4 results in increased expression of IL12B protein]] (PMID 28673093)
- the compound inhibits the reaction [Bleomycin results in increased expression of IL1A mRNA] (PMID 32554301)
- the compound analog inhibits the reaction [Acrolein promotes the reaction [Lipopolysaccharides results in increased expression of IL1B mRNA]] (PMID 36055550)
- the compound analog inhibits the reaction [Lipopolysaccharides promotes the reaction [Acrolein results in increased expression of IL1B mRNA]] (PMID 36055550)
- the compound inhibits the reaction [Acrolein promotes the reaction [Lipopolysaccharides results in increased expression of IL1B mRNA]] (PMID 36055550)
- the compound inhibits the reaction [Adenosine Triphosphate results in increased cleavage of and results in increased secretion of IL1B protein] (PMID 29960001)
- the compound inhibits the reaction [Bleomycin results in increased expression of IL1B mRNA] (PMID 32554301)
- the compound inhibits the reaction [IL1B protein results in increased secretion of IL6 protein] (PMID 24134915)
- the compound inhibits the reaction [Lipopolysaccharides promotes the reaction [Acrolein results in increased expression of IL1B mRNA]] (PMID 36055550)
- the compound inhibits the reaction [Lipopolysaccharides results in increased expression of IL1B protein] (PMID 36350155)
- the compound inhibits the reaction [nickel chloride results in increased expression of IL1B protein] (PMID 30016632)
- the compound inhibits the reaction [Poly dA-dT results in increased cleavage of and results in increased secretion of IL1B protein] (PMID 29960001)
- the compound inhibits the reaction [Uric Acid results in increased expression of and results in increased cleavage of and results in increased secretion of IL1B protein] (PMID 29960001)
- the compound promotes the reaction [Antigens, Bacterial results in increased cleavage of and results in increased secretion of IL1B protein] (PMID 29960001)
- TLR4 protein inhibits the reaction [the compound inhibits the reaction [Lipopolysaccharides results in increased expression of IL1B protein]] (PMID 36350155)
- the compound inhibits the reaction [Diethylhexyl Phthalate results in increased expression of IL33 mRNA] (PMID 37545493)
- the compound inhibits the reaction [mono-(2-ethylhexyl)phthalate results in increased expression of IL33 mRNA] (PMID 37545493)
- the compound inhibits the reaction [Lipopolysaccharides results in increased expression of IL4 protein] (PMID 36350155)
- the compound analog inhibits the reaction [Acrolein promotes the reaction [Lipopolysaccharides results in increased expression of IL6 mRNA]] (PMID 36055550)
- the compound analog inhibits the reaction [Lipopolysaccharides promotes the reaction [Acrolein results in increased expression of IL6 mRNA]] (PMID 36055550)
- the compound inhibits the reaction [Acrolein promotes the reaction [Lipopolysaccharides results in increased expression of IL6 mRNA]] (PMID 36055550)
- the compound inhibits the reaction [Bleomycin results in increased expression of IL6 mRNA] (PMID 32554301)
- the compound inhibits the reaction [Lipopolysaccharides promotes the reaction [Acrolein results in increased expression of IL6 mRNA]] (PMID 36055550)
- the compound inhibits the reaction [nickel chloride results in increased expression of IL6 protein] (PMID 30016632)
- TLR4 protein inhibits the reaction [the compound inhibits the reaction [Lipopolysaccharides results in increased expression of IL6 protein]] (PMID 36350155)
- the compound inhibits the reaction [TNF protein results in increased expression of JUN mRNA] (PMID 15322261)
- [the compound co-treated with Oxygen deficiency] affects the phosphorylation of KDR protein (PMID 35513012)
- Acetylcysteine inhibits the reaction [the compound results in increased expression of MAP1LC3B protein modified form] (PMID 29247770)
- Glutathione inhibits the reaction [the compound results in increased expression of MAP1LC3B protein modified form] (PMID 29247770)
- 1,2-Dihydroxybenzene-3,5-Disulfonic Acid Disodium Salt inhibits the reaction [[the compound results in increased abundance of Reactive Oxygen Species] which results in increased phosphorylation of and results in increased activity of MAPK1 protein] (PMID 19647729)
- the compound inhibits the reaction [TNF protein results in increased activity of MAPK1 protein] (PMID 15322261)
- [the compound results in increased abundance of Reactive Oxygen Species] which results in increased phosphorylation of and results in increased activity of MAPK1 protein (PMID 19647729)
- the compound results in increased phosphorylation of and results in increased activity of MAPK1 protein (PMID 19647729)
- 1,2-Dihydroxybenzene-3,5-Disulfonic Acid Disodium Salt inhibits the reaction [[the compound results in increased abundance of Reactive Oxygen Species] which results in increased phosphorylation of and results in increased activity of MAPK3 protein] (PMID 19647729)
- [the compound results in increased abundance of Reactive Oxygen Species] which results in increased phosphorylation of and results in increased activity of MAPK3 protein (PMID 19647729)
- the compound results in increased phosphorylation of and results in increased activity of MAPK3 protein (PMID 19647729)
- the compound results in decreased expression of and results in decreased activity of MMP2 protein (PMID 26408079)
- the compound inhibits the reaction [Bleomycin results in increased expression of MMP3 mRNA] (PMID 32554301)
- the compound inhibits the reaction [Tetradecanoylphorbol Acetate results in increased activity of MMP9 protein] (PMID 22634262)
- the compound inhibits the reaction [Tetradecanoylphorbol Acetate results in increased expression of MMP9 mRNA] (PMID 22634262)
- Fulvestrant inhibits the reaction [the compound results in increased expression of MYBL1 mRNA] (PMID 33405908)
- the compound analog inhibits the reaction [Acrolein promotes the reaction [Lipopolysaccharides results in increased expression of MYD88 protein]] (PMID 36055550)
- the compound analog inhibits the reaction [Lipopolysaccharides promotes the reaction [Acrolein results in increased expression of MYD88 protein]] (PMID 36055550)
- the compound inhibits the reaction [Acrolein promotes the reaction [Lipopolysaccharides results in increased expression of MYD88 protein]] (PMID 36055550)
- the compound inhibits the reaction [Lipopolysaccharides promotes the reaction [Acrolein results in increased expression of MYD88 protein]] (PMID 36055550)
- the compound inhibits the reaction [Lipopolysaccharides results in increased expression of MYD88 protein] (PMID 36350155)
- TLR4 protein inhibits the reaction [the compound inhibits the reaction [Lipopolysaccharides results in increased expression of MYD88 protein]] (PMID 36350155)
- the compound inhibits the reaction [Sodium Chloride results in increased expression of NFAT5 mRNA] (PMID 26800359)
- the compound inhibits the reaction [TNF protein affects the localization of NFKB1 protein] (PMID 24148603)
- the compound inhibits the reaction [Lipopolysaccharides results in increased phosphorylation of NFKBIA protein] (PMID 36350155)
- the compound inhibits the reaction [TNF protein results in increased degradation of NFKBIA protein] (PMID 15322261)
- the compound inhibits the reaction [TNF protein results in increased phosphorylation of and results in increased degradation of NFKBIA protein] (PMID 24148603)
- the compound inhibits the reaction [TNF protein results in increased phosphorylation of [NFKBIB protein binds to NFKBIA protein]] (PMID 15322261)
- TLR4 protein inhibits the reaction [the compound inhibits the reaction [Lipopolysaccharides results in increased phosphorylation of NFKBIA protein]] (PMID 36350155)
- the compound analog inhibits the reaction [Acrolein promotes the reaction [Lipopolysaccharides results in increased expression of NLRP3 protein]] (PMID 36055550)
- the compound analog inhibits the reaction [Lipopolysaccharides promotes the reaction [Acrolein results in increased expression of NLRP3 protein]] (PMID 36055550)
- the compound inhibits the reaction [Acrolein promotes the reaction [Lipopolysaccharides results in increased expression of NLRP3 protein]] (PMID 36055550)
- the compound inhibits the reaction [Lipopolysaccharides promotes the reaction [Acrolein results in increased expression of NLRP3 protein]] (PMID 36055550)
- the compound inhibits the reaction [pregna-4,17-diene-3,16-dione results in decreased activity of NR1H4 protein] (PMID 25257666)
- the compound binds to and results in increased activity of NR1I2 protein (PMID 33049310)
- [the compound co-treated with 3-(4-methylphenylsulfonyl)-2-propenenitrile] results in increased cleavage of PARP1 protein (PMID 24148603)
- [Polylactic Acid-Polyglycolic Acid Copolymer co-treated with the compound] results in increased cleavage of PARP1 protein (PMID 24070738)
- [TNFSF10 protein results in increased susceptibility to the compound] which results in increased cleavage of PARP1 protein (PMID 29247770)
- [the compound co-treated with Oxygen deficiency] affects the expression of PDGFBB mRNA (PMID 35513012)
- [the compound co-treated with Oxygen deficiency] affects the expression of PDGFBB protein (PMID 35513012)
- [the compound co-treated with Oxygen deficiency] affects the phosphorylation of PDGFRB protein (PMID 35513012)
- the compound inhibits the reaction [Progesterone binds to PGR protein] (PMID 14579009)
- the compound inhibits the reaction [PKM protein results in increased metabolism of Phosphoenolpyruvate] (PMID 25388478)
- the compound binds to and results in increased activity of PPARG protein (PMID 33049310)
- the compound inhibits the reaction [Glucose results in decreased phosphorylation of and results in decreased activity of PRKAA1 protein] (PMID 16873680)
- the compound affects the reaction [Tetradecanoylphorbol Acetate results in increased expression of PTGS2 protein] (PMID 16552572)
- the compound inhibits the reaction [Uric Acid results in increased phosphorylation of PTK2B protein] (PMID 29960001)

Compound: Apigenin (MeSH D047310)
